L-threonine biosynthesis in Caldicellulosiruptor saccharolyticus (strain ATCC 43494 / DSM 8903 / Tp8T 6331)

Class: Amino-acid biosynthesis

Sub-pathway: L-threonine from L-aspartate
Step 4 of 5: Homoserine kinase, gene thrB (Csac_0992), UniProt A4XI71, EC 2.7.1.39
  L-homoserine + ATP = O-phospho-L-homoserine + ADP + H(+) [RHEA:13985]
  Location: Cytoplasm
  Evidence for the pathway: by sequence model
